Pathway figure: Molecular insights into NF2/Merlin tumor suppressor function.
Paper: Molecular insights into NF2/Merlin tumor suppressor function. Jonathan Cooper, et al. FEBS Lett. ;588(16):2743-2752. PMC4111995, F2
Text mining of the figure suggests these Homo sapiens genes: SAV1, MST1, LATS1, LATS2, PALS1, AMOT

Caption: (A) Merlin activates the Hippo pathway to suppress YAP/TAZ through regulation of core kinase components at the plasma membrane, through inhibition of the CRL4DCAF1 E3 ubiquitin ligase in the nucleus, and by regulating cell junction-associated proteins that modulate Hippo signaling. (1) At adherens junctions, E-cadheren promotes Hippo signaling while α-catenin sequesters 14-3-3 protein-bound YAP. Merlin interacts with α-catenin at maturing adherens junctions in skin epithelium, plausibly influencing Hippo signaling at this subcellular compartment. (2) At the plasma membrane, Mn recruits the Lats kinases and coordinates their activation by Mst1, driving phosphorylation and inhibition of YAP/TAZ. (3) The Crumbs homolog (CRB) complex recruits Angiomotin (AMOT), which directly binds Hippo pathway components. AMOT serves as a scaffold for Mst1/2 and Lats1/2 activation and also directly binds and inhibits YAP. Conversely, the p180 isoform of AMOT promotes YAP function in the nucleus. Merlin interacts with AMOT at tight junctions to suppress Rac activity, however, it remains to be determined how Merlin influences Angiomotin's inhibition of YAP at tight junctions or YAP-activating functions in the nucleus. (4) Dephosphorylated Merlin translocates to the nucleus and inhibits CRL4DCAF1, preventing this E3 ligase from ubiquitinating and inhibiting Lats1/2. These core Hippo pathway components, activated by an upstream kinase, phosphorylate and inactivate YAP/TAZ.(B) Merlin's regulation of CRL4DCAF1 impinges on multiple downstream epigenetic mechanisms and blocks oncogenic gene expression. In contact inhibited cells, active Merlin translocates to the nucleus where it binds to and inhibits the CRL4DCAF1 E3 Ubiquitin ligase. Active or dysregulated CRL4DCAF1 induces an oncogenic gene expression program by promoting downstream Hippo pathway targets via inhibition of the Lats1/2 kinases and through modulation of epigenetic modifiers and transcription factors.
